Isoprenoid biosynthetic pathway (IBP) and pharmacological inhibitors
Differential Activities of Thalidomide and Isoprenoid Biosynthetic Pathway Inhibitors in Multiple Myeloma Cells. Sarah A. Holstein, et al. Leuk Res. ;34(3):344-351. PMC4228479, F1

The isoprenoid biosynthetic pathway (IBP) and pharmacological inhibitors. Substrates and products of the pathway are shown in black, enzymes are shown in blue, and specific inhibitors are shown in red.
